Ethylmorphine
Mus musculus, Comparative Toxicogenomics Database, MeSH D005036

Effects on cell and tissue processes:
- [furan affects xenobiotic metabolic process] which results in increased abundance of Ethylmorphine, in Liver (PMID 32251705)
- rhodioloside affects the reaction [[furan affects xenobiotic metabolic process] which results in increased abundance of Ethylmorphine], in Liver (PMID 32251705)
